4-Chloromercuribenzenesulfonate
Fundulus heteroclitus, Comparative Toxicogenomics Database, MeSH D002731

Interactions in context:
- 4-Chloromercuribenzenesulfonate inhibits the reaction [MIP protein results in increased transport of Water] (PMID 11705786)

Effects on cell and tissue processes:
- 4-Chloromercuribenzenesulfonate results in decreased water transport, in Cells, Cultured (PMID 11705786)
